vertebral column morphogenesis enabled by piezo1 Drer
Organism: Danio rerio
Type: Gene Ontology causal activity model
Gene products: piezo1

Activities:
1. activity of piezo1 [PMID 38259612]
   is causally upstream of or within bone morphogenesis [PMID 38259612]